Reaction: Reduced methyl red + beta-nicotinamide D-riboside = Methyl red + 1-(beta-D-ribofuranosyl)-1,4-dihydronicotinamide
Not balanced or not checked.

The same reaction in each source database:
- SABIO-RK: 1-(beta-D-Ribofuranosyl)-1,4-dihydronicotinamide + Methyl red = N-Ribosylnicotinamide + Reduced methyl red

Names: ribosyldihydronicotinamide dehydrogenase (quinone)
EC numbers: 1.10.5.1 (ribosyldihydronicotinamide dehydrogenase (quinone))
Source identifiers: SABIO-RK 15041
MetaNetX MNXR172826
